Organism: Homo sapiens
Source: DisGeNet, disease

Members (667):
- ABCA1, ABCA10, ABCA12, ABCA13, ABCA3, ABCA4, ABCA5, ABCA6, ABCA8, ABCA9, ABCB1, ABCB10, ABCB11, ABCB4, ABCB5, ABCB6, ABCC1, ABCC2, ABCC3, ABCC4, ABCC5, ABCC6, ABCC8, ABCD2, ABCD3, ABCD4, ABCE1, ABCG1, ABCG2, ACACA, ACAP1, ACIN1, ACKR3, ACSL4, ACSL5, ACTL9, ADAM19, ADAM29, ADAMTS15, ADAMTS18, ADAMTSL3, ADARB2, ADCY8, ADH1B, ADORA1, ADORA3, AGTPBP1, AKAP12, AKAP3, AKAP6
- AKAP9, AKR1B10, AKT1, ALDH1L1, ALDH2, AMACR, AMDHD2, AMER2, AMPD1, AMTN, ANAPC4, ANK2, ANP32A, APC, APC2, APOB, ARAP3, ARFGEF1, ARHGEF1, ARHGEF10L, ARID1A, ARNT, ASAP3, ATAD1, ATG5, ATP11C, ATP6V1E1, ATP7B, AURKA, AXIN2, B4GALNT2, BCAS2, BCL11B, BCL2, BIRC5, BMP4, BMP6, BMPR1A, BOLL, BPIFB2, BRAF, BRF1, BRINP1, BUB1, BUB1B, C12orf76, C2CD6, C8orf34, CABLES1, CABYR
- CACNB1, CACNB2, CACUL1, CAD, CALCOCO2, CALR, CAMSAP2, CAPN10, CAPN6, CASP8, CBFA2T3, CBX5, CCAR1, CCDC62, CCDC93, CCDC9B, CCNB3, CD109, CD226, CD248, CD300E, CD46, CD9, CD93, CDC14A, CDH1, CDH22, CDH5, CDH7, CDKL5, CDO1, CENPH, CFAP337, CFAP77, CFTR, CHD5, CHEK2, CHL1, CHST8, CINP, CLSTN2, CLSTN3, CNKSR2, CNPPD1, CNTN1, CNTN4, COL3A1, COL4A6, COL7A1, CORO1B
- CORO2B, CPAMD8, CPE, CPO, CSE1L, CSF2, CSMD3, CSNK1A1L, CSRNP3, CTBP1, CTNNB1, CTNND2, CTSH, CUBN, CUX1, CXCL8, CYB5D2, CYP1A2, CYP1B1, CYP2A6, CYREN, DACT1, DCC, DCHS1, DCLK1, DDIT3, DEFA4, DHFR, DHRS2, DIP2C, DLC1, DLG3, DMD, DMKN, DMRTA1, DNAH3, DNAH8, DNALI1, DNASE1L3, DONSON, DPAGT1, DPEP1, DPYD, DPYSL2, DSCAML1, DSEL, DSTN, DUSP21, EDA, EDRF1
- EFEMP1, EFS, EGFR, EIF3H, EIF4G1, ELOA2, EML2, EP300, EPHA1, EPHA3, EPHA7, EPHB6, ERCC2, ERCC6, ERGIC3, ERI2, ERICH1, ESR2, ETAA1, ETFDH, EVC2, EVL, EXO1, EXOC4, EYA4, F5, FADS1, FADS2, FAM110B, FANCG, FAT1, FBLN2, FBN2, FBXL2, FBXO30, FBXW7, FCN1, FCN2, FEN1, FERD3L, FGFR3, FLCN, FLNC, FN1, FOLH1, FOXH1, FOXL2, FPGS, FRMPD2, FSTL5
- FZD4, GABPB1, GABRA6, GALNS, GALNT12, GAPDH, GATA4, GATA5, GDAP1L1, GFI1B, GGH, GHRHR, GJD4, GLI3, GMCL2, GNAS, GNB4, GNB5, GPNMB, GPR87, GPX4, GREM1, GRID1, GRID2, GRIK3, GRIN2A, GRM1, GSE1, GSTM1, GSTM3, GTF2B, GUCY1A2, GUCY2C, H1-4, H1-5, H2BC14, HAPLN1, HAT1, HDC, HIVEP3, HK3, HOXC9, HOXD1, HOXD9, HPS3, HR, HRH1, HTR3C, HTR5A, ICAM5
- IDH1, IFNA13, IFNA2, IGF2, IGFBP3, IGSF21, IL6ST, ING4, INTS13, IPP, IQUB, IRS4, ISLR, ITPRID1, JAKMIP1, JAKMIP2, JPH3, KALRN, KCNA10, KCNB2, KCND3, KCNH4, KCNQ5, KDF1, KDM2A, KDM6A, KDR, KL, KLF5, KMT2C, KRAS, KRT20, KRT73, KRTAP10-8, LAMA1, LAMB3, LAMC1, LAS1L, LDB1, LEF1, LGR5, LGR6, LIFR, LIG1, LIG3, LMNB2, LMO7, LONRF2, LPIN1, LRP1
- LRP2, LRRC3B, LRRC4, LRRC47, LY96, LZTS2, MAP1B, MAP2, MCC, MCF2L2, MCM3AP, MCRS1, MFF, MFN1, MKI67, MKRN3, MLF2, MLH1, MLH3, MMP1, MMP11, MMP2, MMRN2, MPO, MS4A5, MSH2, MSH6, MT-CO2, MT-CYB, MT-ND4L, MTHFD1L, MTHFR, MTRR, MUTYH, MYLK3, MYO1B, MYOT, NAMPT, NCAPG, NCDN, NCR1, NDST3, NDUFA1, NELL1, NEURL1, NF1, NFATC1, NID1, NLGN4X, NLRP8
- NME1, NME2, NODAL, NPAP1, NPBWR2, NQO1, NR3C2, NR4A2, NRAS, NRCAM, NT5C, NTHL1, NTNG1, NUSAP1, NXN, OBSCN, ODAM, ODC1, OLFM2, OMA1, OR1E2, OSBP, OTOP2, OVGP1, P2RX7, P2RY14, PAIP2, PAK6, PAN2, PANK4, PARP1, PARP8, PAX8, PBX4, PCDH11X, PCSK2, PDGFD, PDGFRL, PDILT, PDZRN4, PEG3, PER1, PEX5L, PGM1, PHETA1, PHIP, PIGO, PIK3CA, PIK3R5, PKHD1
- PKNOX1, PLPPR2, PMM2, PMS2, POLD1, POLD3, POLE, POSTN, PPARG, PPM1E, PPM1F, PPOX, PPP1R14A, PPP2R1B, PQBP1, PREX2, PRG2, PRIMA1, PRKCB, PRKCE, PRKCZ, PRKD1, PROM1, PROS1, PRPS1, PRSS1, PSMA2, PSMC5, PTEN, PTGS1, PTGS2, PTPRD, PTPRN2, PTPRS, PTPRT, PTPRU, PUS10, PYCARD, PZP, QKI, RAB38, RAB5C, RALGDS, RARB, RASAL2, RASGRF2, RASSF2, RBM10, RBP3, RCN1
- RET, RHEB, RHPN2, RIC3, RNF182, RNF43, RNPEPL1, RPAP1, RPL6, RPS6KB1, RRM2, RTN4, RUNX1T1, SACS, SALL3, SCG5, SCN3B, SCNN1B, SCNN1G, SDCBP2, SDF4, SELENBP1, SELENOP, SERPINB5, SETBP1, SETD4, SF3A1, SFRP1, SFRP2, SFRP4, SFRP5, SFXN1, SH3TC1, SHANK1, SIGLEC7, SKIC2, SLC11A2, SLC12A5, SLC19A1, SLC1A7, SLC22A15, SLC22A9, SLC26A10P, SLC29A1, SLC33A1, SLC44A4, SLC66A2, SLCO1A2, SLCO1B3, SMAD2
- SMAD3, SMAD4, SMAD7, SMTN, SNRNP200, SNRPB2, SNX8, SOD2, SORL1, SOX17, SPACA7, SPAG17, SPARC, SPNS3, SPTBN2, SRC, SRSF6, ST8SIA4, STAM, STARD8, STK11, STK32C, STRAP, SYNE1, SYT9, TBX1, TBX22, TCERG1L, TCF3, TCF7L2, TCN2, TCOF1, TENM1, TFEC, TFG, TFPI2, TFRC, TGFB1, TGFBR1, TGFBR2, TGM2, TIAM1, TK1, TLR2, TLR4, TLR9, TMEM140, TMEM164, TNF, TNFRSF9
- TNFSF10, TNFSF13, TNNI3K, TNS4, TOMM40L, TP53, TP63, TPX2, TRAF3IP3, TRPM7, TSKS, TSPEAR, TTLL10, TTLL3, TUBB2A, TXNRD1, TYMP, TYMS, UGT3A2, UHRF2, UMPS, UNC13B, UNG, UQCRC2, VPS13A, VPS18, VRTN, VSTM4, VTI1A, VWA2, WAC, WIF1, WNK1, WNT16, WNT8B, WRN, XAF1, XRCC1, ZBTB8B, ZDHHC2, ZDHHC7, ZEB2, ZFP36L2, ZKSCAN3, ZMIZ1, ZMYM4, ZNF155, ZNF217, ZNF232, ZNF292
- ZNF385D, ZNF43, ZNF432, ZNF442, ZNF471, ZNF480, ZNF540, ZNF560, ZNF569, ZNF572, ZNF624, ZNF804A, ZNHIT1, ZNHIT6, ZSCAN16, ZSCAN5A, ZZZ3

Category: Colorectal Cancer